Reaction: L-dehydroascorbic acid + H2O = dehydroascorbate (bicyclic form)
Mass and charge balanced.
Compounds:
- L-dehydroascorbic acid (MNXM1108062; chebi:27956), C6H6O6, charge 0, SMILES O=C1O[C@H]([C@@H](O)CO)C(=O)C1=O
- H2O (WATER; mnx:WATER), H2O, charge 0, SMILES [H]O[H]
- dehydroascorbate (bicyclic form) (MNXM7266; metacycM:CPD-13907), C6H8O7, charge 0, SMILES O=C1O[C@@H]2[C@@H](O)CO[C@]2(O)C1(O)O

The same reaction in each source database:
- ModelSEED: H2O + Dehydroascorbate = dehydroascorbate (bicyclic form)

Names: RXN-12862.c

Source identifiers: ModelSEED rxn23211
MetaNetX MNXR191532
